Regulon: MtaR regulon
Species: Streptococcus thermophilus CNRZ1066
Database: RegPrecise 3
Biological process: Methionine metabolism
Effector: Homocysteine
Regulator family: LysR
Regulator locus tag: str0872
Regulog: MtaR - Streptococcaceae
Regulator type: Transcription factor
Regulation mode: repressor
Size: 18 genes in 7 operons
Method: comparative genomics reconstruction; positions are relative to the first gene's start codon

Regulated operons:
- COG1912-mtsA-mtsB-mtsC. Site: CATAGCCAAAGGCTATA at -100 (score 4.5). Genes: COG1912 (str0304): Conserved hypothetical protein; mtsA (str0306): Substrate-specific component MtsA of methionine-regulated ECF transporter; mtsB (str0308): Duplicated ATPase component MtsB of energizing module of methionine-regulated ECF transporter; mtsC (str0310): Transmembrane component MtsC of energizing module of methionine-regulated ECF transporter.
- metQ-hmrB-hmrB-hmrB-metN-metP. Site: TATAGTTAAAAACTATA at -103 (score 6.3). Genes: metQ (str0297): Methionine ABC transporter, substrate-binding protein; hmrB (str0298): N-acyl-L-amino acid amidohydrolase (EC 3.5.1.14); hmrB (str0299): N-acyl-L-amino acid amidohydrolase (EC 3.5.1.14); hmrB (str0300): N-acyl-L-amino acid amidohydrolase (EC 3.5.1.14); metN (str0301): Methionine ABC transporter, ATP-binding protein; metP (str0302): Methionine ABC transporter, permease protein.
- metA. Site: TATAGTTTAAAGTTATA at -103 (score 5.6). Genes: metA (str1222): Homoserine O-succinyltransferase (EC 2.3.1.46).
- metB-csd. Site: TATAGTAATAAACTATA at -130 (score 5.9). Genes: metB (str0352): Cystathionine gamma-synthase (EC 2.5.1.48); csd (str0353): Cysteine desulfurase (EC 2.8.1.7).
- COG1878. Site: TATAGCTTAAAGCTATA at -140 (score 5.9). Genes: COG1878 (str0334): Metal-dependent hydrolase (EC 3.-.-.-).
- metE2-metE2. Site: TATAGTCTAAAACTATA at -257 (score 5.9). Genes: metE2 (str0905): Methionine synthase II, vitamin-B12 independent (EC 2.1.1.14); metE2 (str0904): Methionine synthase II, vitamin-B12 independent (EC 2.1.1.14).
- metE-metF. Sites: TATAGTTATTAGCTATA at -130 (score 5.9); TATAGTTTAAAACTATA at -58 (score 6.5). Genes: metE (str0785): 5-methyltetrahydropteroyltriglutamate--homocysteine methyltransferase (EC 2.1.1.14); metF (str0786): 5,10-methylenetetrahydrofolate reductase (EC 1.5.1.20).
